Reactions of EC class 1.3.1 outside named pathways (BKMS-react) (part 2 of 2)

94. 3,8,9,10-tetrahydroxy-6-methyl-1,4-dihydroanthracen-1-one + NADPH + H+ = (3R)-3-hydroxy-3,4-dihydroanthracen-1(2H)-one + NADP+
   enzyme:  (EC 1.3.1)
   note: natural substrates
   ids: MetaCyc RXN-21587
95. (R)-dihydrogenistein + NADP+ = genistein + NADPH + H+
   enzyme:  (EC 1.3.1.M28)
   note: natural substrates
   ids: MetaCyc RXN-22411
96. (R)-dihydroglycitein + NADP+ = glycitein + NADPH + H+
   enzyme:  (EC 1.3.1.M28)
   note: natural substrates
   ids: MetaCyc RXN-22412
97. (R)-dihydroformononetin + NADP+ = formononetin + NADPH + H+
   enzyme:  (EC 1.3.1.M28)
   note: natural substrates
   ids: MetaCyc RXN-22413
98. (R)-isoflavanone + NADP+ = isoflavone + NADPH + H+
   enzyme:  (EC 1.3.1.M28)
   note: natural substrates
   ids: MetaCyc RXN-22414
99. cholestanol + NADP+ = cholesterol + NADPH + H+
   enzyme: 3-oxo-5alpha-steroid 4-dehydrogenase (NADP+) (EC 1.3.1.22)
   note: natural substrates
   ids: MetaCyc RXN-22833
100. butylmalonyl-CoA + NADP+ = (2E)-hexenoyl-CoA + CO2 + NADPH
   enzyme:  (EC 1.3.1)
   note: natural substrates
   ids: MetaCyc RXN-23209
101. hexylmalonyl-CoA + NADP+ = (2E)-oct-2-enoyl-CoA + CO2 + NADPH
   enzyme:  (EC 1.3.1)
   note: natural substrates
   ids: MetaCyc RXN-23210
102. 5,6-dihydroxycyclohexa-1,3-diene carboxylate + NAD+ = 2,3-dihydroxybenzoate + NADH + H+
   enzyme:  (EC 1.3.1)
   note: natural substrates
   ids: MetaCyc RXN-23303
103. benzoyl-CoA + reduced ferredoxin [iron-sulfur] cluster + NAD+ + menaquinone + H+ = cyclohex-1,5-diene-1-carbonyl-CoA + oxidized ferredoxin [iron-sulfur] cluster + NADH + menaquinol
   enzyme:  (EC 1.3.1.M30)
   note: natural substrates, generic, protein
   ids: MetaCyc RXN-23386
104. 24-epi-campesterol + NADP+ = 24-methyldesmosterol + NADPH + H+
   enzyme:  (EC 1.3.1)
   note: natural substrates
   ids: MetaCyc RXN-8353
105. 2-butyl-4-hydroxy-5-methyl-3(2H)-furanone + NADP+ = (2E)-2-butylidene-4-hydroxy-5-methyl-3(2H)-furanone + NADPH + H+
   enzyme: 2-methylene-furan-3-one reductase (EC 1.3.1.105)
   note: natural substrates
   ids: MetaCyc RXN-9565
106. 4-hydroxy-5-methyl-2-propyl-3(2H)-furanone + NADP+ = (2E)-4-hydroxy-5-methyl-2-propylidene-3(2H)-furanone + NADPH + H+
   enzyme: 2-methylene-furan-3-one reductase (EC 1.3.1.105)
   note: natural substrates
   ids: MetaCyc RXN-9567
107. (1R,2S)-3,4,5-trichlorocyclohexa-3,5-diene-1,2-diol + NAD+ = 3,4,5-trichlorocatechol + NADH + H+
   enzyme: chlorobenzene dihydrodiol dehydrogenase (EC 1.3.1.119)
   note: natural substrates
   ids: MetaCyc RXN-9882
108. chlorophyllide a + NADP+ = protochlorophyllide a + NADPH + H+ + hnu
   enzyme: protochlorophyllide reductase (EC 1.3.1.33)
   note: natural substrates, generic
   ids: MetaCyc RXN1F-10
109. [(3S,4R)-4-(octanoyl)-5-oxooxolan-3-yl]methyl phosphate + NADP+ = (4-octanoyl-5-oxo-2H-furan-3-yl)methyl phosphate + NADPH + H+
   enzyme: (4-alkanoyl-5-oxo-2,5-dihydrofuran-3-yl)methyl phosphate reductase (EC 1.3.1.113)
   note: natural substrates
   ids: MetaCyc RXN1UA-50
110. [(3S,4R)-4-(6-methyloctanoyl)-5-oxooxolan-3-yl]methyl phosphate + NADP+ = [4-(6-methyloctanoyl)-5-oxo-2H-furan-3-yl]methyl phosphate + NADPH + H+
   enzyme: (4-alkanoyl-5-oxo-2,5-dihydrofuran-3-yl)methyl phosphate reductase (EC 1.3.1.113)
   note: natural substrates
   ids: MetaCyc RXN1UA-51
111. 2,3,4-saturated fatty acyl CoA + NAD+ = (2E)-2-enoyl-CoA + NADH + H+
   enzyme: trans-2-enoyl-CoA reductase (NAD+) (EC 1.3.1.44)
   note: natural substrates, generic
   ids: MetaCyc TRANS-2-ENOYL-COA-REDUCTASE-NAD+-RXN
112. 2,3,4-saturated fatty acyl CoA + NADP+ = (2E)-2-enoyl-CoA + NADPH + H+
   enzyme: trans-2-enoyl-CoA reductase (NADPH) (EC 1.3.1.38)
   note: natural substrates, generic
   ids: MetaCyc TRANSENOYLCOARED-RXN
113. protochlorophyllide + reduced ferredoxin = chlorophyllide + oxidized ferredoxin
   enzyme: protochlorophyllide reductase (EC 1.3.1.33)
   note: natural substrates
   ids: BRENDA BS394971
114. bilirubin-IXa + NAD+ = biliverdin-IXa + NADH + H+
   enzyme: biliverdin reductase (EC 1.3.1.24)
   note: natural substrates
   ids: BRENDA BS413297
115. 3-[(1R,4S)-4-hydroxycyclohex-2-en-1-yl]-2-oxopropanoate + NAD+ = 3-[(4S)-4-hydroxycyclohex-2-en-1-yl]-2-oxopropanoate + NADH + H+
   enzyme: (3E)-3-[(4S)-4-hydroxycyclohex-2-en-1-yl]-2-oxopropanoate reductase [NAD(P)H] (EC 1.3.1.B7)
   note: natural substrates
   ids: BRENDA BR51214_WOP
116. (2E)-3-(3,4-dihydroxyphenyl)prop-2-enoyl-CoA + 2 NADH + 2 oxidized ferredoxin iron-sulfur cluster = 3-(3,4-dihydroxyphenyl)propanoyl-CoA + 2 NAD+ + 2 reduced ferredoxin iron-sulfur cluster
   enzyme: caffeoyl-CoA reductase (EC 1.3.1.108)
   note: natural substrates, generic
   ids: BRENDA BS430808
117. trans-2,3-dehydracyl-[acyl-carrier protein] + NADH + H+ = acyl-[acyl-carrier protein] + NAD+
   enzyme: enoyl-[acyl-carrier-protein] reductase (NADH) (EC 1.3.1.9)
   note: natural substrates, generic, protein
   ids: BRENDA BS402953
118. trans-DELTA2-enolyl-[acyl-carrier protein] + NADH + H+ = acyl-[acyl-carrier protein] + NAD+
   enzyme: enoyl-[acyl-carrier-protein] reductase (NADH) (EC 1.3.1.9)
   note: natural substrates, protein
   ids: BRENDA BS461704
119. enoyl-ACP + NADH + H+ = acyl-ACP + NAD+
   enzyme: enoyl-[acyl-carrier-protein] reductase (NADH) (EC 1.3.1.9)
   note: natural substrates, protein
   ids: BRENDA BS402624
120. 5-fluorouracil + NADH + H+ = 5-fluoro-5,6-dihydrouracil + NAD+
   enzyme: dihydropyrimidine dehydrogenase (NAD+) (EC 1.3.1.1)
   note: natural substrates
   ids: BRENDA BS396006
121. trans-1,2-dihydrobenzene-1,2-diol + NAD+ = catechol + NADH
   enzyme: trans-1,2-dihydrobenzene-1,2-diol dehydrogenase (EC 1.3.1.20)
   note: natural substrates
   ids: BRENDA BS231938_WOP
122. protochlorophyllide + NADH + H+ = chlorophyllide a + NAD+
   enzyme: protochlorophyllide reductase (EC 1.3.1.33)
   note: natural substrates
   ids: BRENDA BS438430
123. (E)-but-2-enoyl-CoA + 2 NADH + 2 oxidized ferredoxin iron-sulfur cluster = butanoyl-CoA + 2 NAD+ + 2 reduced ferredoxin iron-sulfur cluster
   enzyme: butanoyl-CoA dehydrogenase complex (NAD+, ferredoxin) (EC 1.3.1.109)
   note: natural substrates, generic
   ids: BRENDA BS430813
124. chalcone + NAD+ = dihydrochalcone + NADH + H+
   enzyme: 2-enoate reductase (EC 1.3.1.31)
   note: natural substrates
   ids: BRENDA BS438280
125. chanoclavine-I aldehyde + NADH + H+ = dihydrochanoclavine-I aldehyde + NAD+
   enzyme: chanoclavine-I aldehyde reductase (EC 1.3.1.100)
   note: natural substrates
   ids: BRENDA BS421926
126. beta-ketoacyl-[acyl-carrier protein] + NADH + H+ = beta-hydroxyacyl-[acyl-carrier protein] + NAD+
   enzyme: enoyl-[acyl-carrier-protein] reductase (NADPH, Si-specific) (EC 1.3.1.10)
   note: natural substrates, protein
   ids: BRENDA BS438264
127. cis-p-toluate diol + NAD+ = 4-methylcatechol + NADH + H+ + CO2
   enzyme: cis-1,2-dihydroxy-4-methylcyclohexa-3,5-diene-1-carboxylate dehydrogenase (EC 1.3.1.67)
   note: natural substrates
   ids: BRENDA BS189386
128. biliverdin IXbeta + NADH + H+ = bilirubin + NAD+
   enzyme: biliverdin reductase (EC 1.3.1.24)
   note: natural substrates
   ids: BRENDA BS438272
129. uracil47 in tRNA + NADH + H+ = 5,6-dihydrouracil20 in tRNA + NAD+
   enzyme: tRNA-dihydrouridine47 synthase [NAD(P)+] (EC 1.3.1.89)
   note: natural substrates, generic, nucleotide
   ids: BRENDA BS413650_WOP
130. uracil20a in tRNA + NADH + H+ = 5,6-dihydrouracil20b in tRNA + NAD+
   enzyme: tRNA-dihydrouridine20a/20b synthase [NAD(P)+] (EC 1.3.1.90)
   note: natural substrates, generic, nucleotide
   ids: BRENDA BS413648_WOP
131. carboxylic acid diol + NAD+ = catechol + NADH
   enzyme: cis-1,2-dihydroxy-4-methylcyclohexa-3,5-diene-1-carboxylate dehydrogenase (EC 1.3.1.67)
   note: natural substrates, generic
   ids: BRENDA BS370005
132. 7-hydroxyisoflavone + 2 NAD+ + 2 H2O = 7,3',4'-trihydroxyisoflavone + 2 NADH + 2 H+
   enzyme: cis-2,3-dihydrobiphenyl-2,3-diol dehydrogenase (EC 1.3.1.56)
   note: natural substrates
   ids: BRENDA BS370837
133. uracil in tRNA + NADH + H+ = 5,6-dihydrouracil in tRNA + NAD+
   enzyme: tRNA-dihydrouridine20 synthase [NAD(P)+] (EC 1.3.1.91)
   note: natural substrates, generic, nucleotide
   ids: BRENDA BS413644_WOP
134. trans-DELTA2-enolyl-[acyl-carrier protein] + NADH + H+ = enolyl-[acyl-carrier protein] + NAD+
   enzyme: enoyl-[acyl-carrier-protein] reductase (NADH) (EC 1.3.1.9)
   note: natural substrates
   ids: BRENDA BS461705
135. trans-DELTA2-enoyl-[acyl-carrier protein] + NADH + H+ = enoyl-[acyl-carrier protein] + NAD+
   enzyme: enoyl-[acyl-carrier-protein] reductase (NADH) (EC 1.3.1.9)
   note: natural substrates
   ids: BRENDA BS461706
136. 7-hydroxy-8-methylisoflavone + 2 NAD+ + 2 H2O = 7,2',3'-trihydroxy-8-methylisoflavone + 2 NADH + 2 H+
   enzyme: cis-2,3-dihydrobiphenyl-2,3-diol dehydrogenase (EC 1.3.1.56)
   note: natural substrates
   ids: BRENDA BS370836
137. 3,4-dihydro-3,4-dihydroxy-2,2',5,5'-tetrachlorobiphenyl + NAD+ = 3,4-dihydroxy-2,2',5,5'-tetrachlorobiphenyl + NADH
   enzyme: cis-1,2-dihydro-1,2-dihydroxynaphthalene dehydrogenase (EC 1.3.1.29); cis-2,3-dihydrobiphenyl-2,3-diol dehydrogenase (EC 1.3.1.56)
   note: natural substrates
   ids: BRENDA BS165134
138. lactate + 2 NAD+ + 2 reduced ferredoxin iron-sulfur cluster = pyruvate + 2 NADH + 2 oxidized ferredoxin iron-sulfur cluster
   enzyme: lactate dehydrogenase (NAD+, ferredoxin) (EC 1.3.1.110)
   note: natural substrates, generic
   ids: BRENDA BS431047
139. more = more
   enzyme: trans-1,2-dihydrobenzene-1,2-diol dehydrogenase (EC 1.3.1.20)
   note: natural substrates, generic
   ids: BRENDA BS1440
140. bilirubin-IXa + NADP+ = biliverdin-IXa + NADPH + H+
   enzyme: biliverdin reductase (EC 1.3.1.24)
   note: natural substrates
   ids: BRENDA BS413298
141. dihydrofluorouracil + NADP+ = 5-fluorouracil + NADPH + H+
   enzyme: dihydropyrimidine dehydrogenase (NADP+) (EC 1.3.1.2)
   note: natural substrates
   ids: BRENDA BS413351
142. (6E)-8-oxogeranial + NADPH + H+ = nepetalactol + iridodial + NADP+
   enzyme: 8-oxogeranial reductase (EC 1.3.1.123)
   note: natural substrates
   ids: BRENDA BS454135
143. 3-[(1R,4S)-4-hydroxycyclohex-2-en-1-yl]-2-oxopropanoate + NADP+ = 3-[(4S)-4-hydroxycyclohex-2-en-1-yl]-2-oxopropanoate + NADPH + H+
   enzyme: (3E)-3-[(4S)-4-hydroxycyclohex-2-en-1-yl]-2-oxopropanoate reductase [NAD(P)H] (EC 1.3.1.B7)
   note: natural substrates
   ids: BRENDA BR51214
144. 2 farnesyl diphosphate + NADPH + H+ = C30 botryococcene + NADP+ + 2 diphosphate
   enzyme: botryococcene synthase (EC 1.3.1.97)
   note: natural substrates
   ids: BRENDA BS461438
145. (2E,4E,6E,10Z)-4-methyl-11-[2-[(1R,2S)-2-methylcyclopropyl]-4,5-dihydro-1,3-thiazol-4-yl]undeca-2,4,6,10-tetraenoyl-[acyl-carrier-protein] + NADPH + H+ = (2E,4E,6E,10Z)-4-methyl-11-[2-[(1R,2S)-2-methylcyclopropyl]-4,5-dihydro-1,3-thiazol-4-yl]undeca-4,6,10-trienoyl-[acyl-carrier-protein] + NADP+
   enzyme: curacin A enoyl-acyl carrier protein reductase (EC 1.3.1.B14)
   note: natural substrates
   ids: BRENDA BR52338
146. bacteriopheophytin a + 3 NADP+ = geranylgeranyl bacteriopheophytin a + 3 NADPH + 3 H+
   enzyme: geranylgeranyl-bacteriochlorophyllide a reductase (EC 1.3.1.111)
   note: natural substrates
   ids: BRENDA BS434620
147. 5alpha-cholesta-8,14-dien-3beta-ol + NADPH = 5alpha-cholesta-8-en-3beta-ol + NADP+
   enzyme: DELTA14-sterol reductase (EC 1.3.1.70)
   note: natural substrates
   ids: BRENDA BS189393
148. 2,6,6-trimethyl-4-oxocyclohex-2-ene-1-carbaldehyde + NADP+ = 2,2,6-trimethyl-4-oxocyclohexane-1-carbaldehyde + NADPH + H+
   enzyme: (-)-isopiperitenone reductase (EC 1.3.1.82)
   note: natural substrates
   ids: BRENDA BS442159
149. 3,5,5-trimethyl-4-(propan-2-yl)cyclohex-2-en-1-one + NADP+ = 3,3,5-trimethyl-4-(propan-2-yl)cyclohexan-1-one + NADPH + H+
   enzyme: (-)-isopiperitenone reductase (EC 1.3.1.82)
   note: natural substrates
   ids: BRENDA BS442172
150. 3,5-dimethylcyclohex-2-en-1-one + NADP+ = 3,5-dimethylcyclohexan-1-one + NADPH + H+
   enzyme: (-)-isopiperitenone reductase (EC 1.3.1.82)
   note: natural substrates
   ids: BRENDA BS442174
151. 3,8-divinyl bacteriochlorophyllide a + NADPH + H+ = bacteriochlorophyllide a + NADP+
   enzyme: 3,8-divinyl protochlorophyllide a 8-vinyl-reductase (NADPH) (EC 1.3.1.75)
   note: natural substrates
   ids: BRENDA BS442176
152. (6E)-8-oxogeranial + NADPH + H+ = (R)-8-oxocitronellal + (S)-8-oxocitronellal + NADP+
   enzyme: 8-oxogeranial reductase (EC 1.3.1.123)
   note: natural substrates
   ids: BRENDA BS454132
153. cyclohex-2-ene-1-carbonyl-CoA + NADP+ = cyclohex-1(6),2-diene-1-carbonyl-CoA + NADPH + H+
   enzyme: cyclohexane-1-carbonyl-CoA reductase (NADP+) (EC 1.3.1.120)
   note: natural substrates
   ids: BRENDA BS448532
154. cyclohexa-1,4-diene-1-carbonyl-CoA + NADP+ = cyclohex-3-ene-1-carbonyl-CoA + NADPH + H+
   enzyme: cyclohexane-1-carbonyl-CoA reductase (NADP+) (EC 1.3.1.120)
   note: natural substrates
   ids: BRENDA BS448534
155. cyclohexa-1,3-diene-1-carbonyl-CoA + NADP+ = cyclohex-3-ene-1-carbonyl-CoA + NADPH + H+
   enzyme: cyclohexane-1-carbonyl-CoA reductase (NADP+) (EC 1.3.1.120)
   note: natural substrates
   ids: BRENDA BS448533
156. (2E,4E)-2,4-octadienoyl-CoA + NADPH + H+ = (3E)-3-octaenoyl-CoA + NADP+
   enzyme: 2,4-dienoyl-CoA reductase [(3E)-enoyl-CoA-producing] (EC 1.3.1.124)
   note: natural substrates
   ids: BRENDA BS457036
157. primary fluorescent chlorophyll catabolite + NADP+ = red chlorophyll catabolite + NADPH + H+
   enzyme: acyl-CoA dehydrogenase (NADP+) (EC 1.3.1.8)
   note: natural substrates
   ids: BRENDA BS413541
158. cholesta-7,24-dien-3beta-ol + NADPH + H+ = lathosterol + NADP+
   enzyme: DELTA24-sterol reductase (EC 1.3.1.72)
   note: natural substrates
   ids: BRENDA BS461559
159. geissoschizine + NADP+ = 4,21-didehydrogeissoschizine + NADPH
   enzyme: geissoschizine dehydrogenase (EC 1.3.1.36)
   note: natural substrates
   ids: BRENDA BR36817
160. 2 (+)-pulegone + 2 NADPH + 2 H+ = (-)-menthone + (+)-isomenthone + 2 NADP+
   enzyme: 2-alkenal reductase (NADP+) (EC 1.3.1.102); (+)-pulegone reductase (EC 1.3.1.81)
   note: natural substrates
   ids: BRENDA BS394589
161. (2S,5R)-5-methyl-2-(propan-2-yl)cyclohexan-1-one + NADP+ = (2S,5R)-5-methyl-2-(propan-2-yl)cyclohexan-1-ol + (1S,2R,5R)-5-methyl-2-(propan-2-yl)cyclohexan-1-ol + NADPH + H+
   enzyme: (-)-isopiperitenone reductase (EC 1.3.1.82)
   note: natural substrates
   ids: BRENDA BS442108
162. 5-hydroxycyclohex-1-ene-1-carbonyl-CoA + NADP+ = 3-hydroxycyclohexane-1-carbonyl-CoA + NADPH + H+
   enzyme: cyclohexane-1-carbonyl-CoA reductase (NADP+) (EC 1.3.1.120)
   note: natural substrates
   ids: BRENDA BS448394
163. 2,4-divinyl chlorophyllide a + NADPH + H+ = 2-vinyl-4-ethyl chlorophyllide a + NADP+
   enzyme: 3,8-divinyl protochlorophyllide a 8-vinyl-reductase (NADPH) (EC 1.3.1.75)
   note: natural substrates
   ids: BRENDA BS355987
164. 2-bromoacrylate + NADPH + H+ = (S)-2-bromopropanoate + NADP+
   enzyme: 2-haloacrylate reductase (EC 1.3.1.103)
   note: natural substrates
   ids: BRENDA BS421791
165. biliverdin IXbeta + NADPH + H+ = bilirubin + NADP+
   enzyme: biliverdin reductase (EC 1.3.1.24)
   note: natural substrates
   ids: BRENDA BS438274
166. uracil47 in tRNA + NADPH + H+ = 5,6-dihydrouracil20 in tRNA + NADP+
   enzyme: tRNA-dihydrouridine47 synthase [NAD(P)+] (EC 1.3.1.89)
   note: natural substrates, generic, nucleotide
   ids: BRENDA BS413650
167. uracil20a in tRNA + NADPH + H+ = 5,6-dihydrouracil20b in tRNA + NADP+
   enzyme: tRNA-dihydrouridine20a/20b synthase [NAD(P)+] (EC 1.3.1.90)
   note: natural substrates, generic, nucleotide
   ids: BRENDA BS413648
168. cis-2,3-dihydro-2,3-dihydroxybiphenyl + NADP+ = 2,3-dihydroxybiphenyl + NADPH
   enzyme: cis-2,3-dihydrobiphenyl-2,3-diol dehydrogenase (EC 1.3.1.56)
   note: natural substrates
   ids: BRENDA BS165131
169. follicular fluid meiosis-activating sterol + NADPH = testicular meiosis-activating sterol + NADP+
   enzyme: DELTA14-sterol reductase (EC 1.3.1.70)
   note: natural substrates, generic
   ids: BRENDA BS370957
170. 6,7-dihydroxy-4'-methoxyisoflavone + NADPH + H+ = (3S)-2-dihydrobiochanin A + NADP+
   enzyme: biochanin-A reductase (EC 1.3.1.46)
   note: natural substrates
   ids: BRENDA BS258568
171. 5-hydroxyundec-cis-2-enoyl-CoA + NADPH = 5-hydroxyundecanoyl-CoA + NADP+
   enzyme: acyl-CoA dehydrogenase (NADP+) (EC 1.3.1.8)
   note: natural substrates
   ids: BRENDA BS258630
172. (15Z)-12-oxophyto-10,15-dienoate + NADPH = 8-[(1R,2R)-3-oxo-2-((Z)-pent-2-enyl)cyclopentyl]octanoate + NADP+
   enzyme: 12-oxophytodienoate reductase (EC 1.3.1.42)
   note: natural substrates
   ids: BRENDA BS258544
173. uracil in tRNA + NADPH + H+ = 5,6-dihydrouracil in tRNA + NADP+
   enzyme: tRNA-dihydrouridine20 synthase [NAD(P)+] (EC 1.3.1.91)
   note: natural substrates, generic, nucleotide
   ids: BRENDA BS413644
174. 3-methyl-6-(prop-1-en-2-yl)cyclohex-2-en-1-one + NADP+ = 5-methyl-2-(prop-1-en-2-yl)cyclohexan-1-one + NADPH + H+
   enzyme: (-)-isopiperitenone reductase (EC 1.3.1.82)
   note: natural substrates
   ids: BRENDA BS442195
175. 3,5,5-trimethylcyclohex-2-en-1-one + NADP+ = 3,3,5-trimethylcyclohexan-1-one + NADPH + H+
   enzyme: (-)-isopiperitenone reductase (EC 1.3.1.82)
   note: natural substrates
   ids: BRENDA BS442173
176. 4alpha-methyl-8,14,24(28)-ergostatrien-3beta-ol + NADPH = 4alpha-methyl-8,24(28)-ergostadien-3beta-ol + NADP+
   enzyme: DELTA14-sterol reductase (EC 1.3.1.70)
   note: natural substrates
   ids: BRENDA BS189395
177. 5-hydroxycyclohex-1-enecarbonyl-CoA + NADPH = 5-hydroxycyclohexylcarbonyl-CoA + NADP+
   enzyme: enoyl-[acyl-carrier-protein] reductase (NADPH, Si-specific) (EC 1.3.1.10)
   note: natural substrates
   ids: BRENDA BS258339
178. 12-oxo-cis-phythodienoic acid + NADPH = cis-3-oxo-2-(2'-pentenyl)cyclopentane-1-octanoic acid + NADP+
   enzyme: 12-oxophytodienoate reductase (EC 1.3.1.42)
   note: natural substrates
   ids: BRENDA BS370145
179. a [(3S)-4-alkanoyl-5-oxooxolan-3-yl]methyl phosphate + NADP+ = a (4-alkanoyl-5-oxo-2,5-dihydrofuran-3-yl)methyl phosphate + NADPH + H+
   enzyme: (4-alkanoyl-5-oxo-2,5-dihydrofuran-3-yl)methyl phosphate reductase (EC 1.3.1.113)
   note: natural substrates, generic
   ids: BRENDA BR52236
180. trans-3,4-dihydroxycyclohexa-1,5-dienecarbonyl-CoA + NADPH = trans-4,5-dihydroxycyclohexa-2-enecarbonyl-CoA + NADP+
   enzyme: enoyl-[acyl-carrier-protein] reductase (NADPH, Si-specific) (EC 1.3.1.10)
   note: natural substrates
   ids: BRENDA BS258340
181. 3,8-divinyl chlorophyll a + NADPH + H+ = 3-vinyl-chlorophyll a + NADP+
   enzyme: 3,8-divinyl protochlorophyllide a 8-vinyl-reductase (NADPH) (EC 1.3.1.75)
   note: natural substrates
   ids: BRENDA BS442177
182. 3,8-divinyl protochlorophyllide a + NADPH + H+ = 3-vinyl-protochlorophyllide a + NADP+
   enzyme: 3,8-divinyl protochlorophyllide a 8-vinyl-reductase (NADPH) (EC 1.3.1.75)
   note: natural substrates
   ids: BRENDA BS442184
183. lanosterol + NADPH + H+ = dihydrolanosterol + NADP+
   enzyme: DELTA24-sterol reductase (EC 1.3.1.72)
   note: natural substrates
   ids: BRENDA BS461636
184. ditrans,polycis-polyprenol-15 + NADPH + H+ = ditrans,polycis-dolichol-15 + NADP+
   enzyme: polyprenol reductase (EC 1.3.1.94)
   note: natural substrates
   ids: BRENDA BS461585
185. ditrans,polycis-polyprenol-16 + NADPH + H+ = ditrans,polycis-dolichol-16 + NADP+
   enzyme: polyprenol reductase (EC 1.3.1.94)
   note: natural substrates
   ids: BRENDA BS461586
186. ditrans,polycis-polyprenol-17 + NADPH + H+ = ditrans,polycis-dolichol-17 + NADP+
   enzyme: polyprenol reductase (EC 1.3.1.94)
   note: natural substrates
   ids: BRENDA BS461587
187. (+)-costunolide + NADPH = 11(S),13-dihydrocostunolide + NADP+
   enzyme: 2-enoate reductase (EC 1.3.1.31)
   note: natural substrates
   ids: BRENDA BS370735
188. anthocyanidin + 2 NADPH + H+ = epicatechin + 2 NADP+
   enzyme: anthocyanidin reductase [(2R,3R)-flavan-3-ol-forming] (EC 1.3.1.77)
   note: natural substrates
   ids: BRENDA BS442278
189. 2-cis,4-cis/trans-dienoyl-CoA + NADPH + H+ = 3-trans-enoyl-CoA + NADP+
   enzyme: 2,4-dienoyl-CoA reductase [(3E)-enoyl-CoA-producing] (EC 1.3.1.124)
   note: natural substrates, generic
   ids: BRENDA BS394640
190. 3-methyl-6-(propan-2-yl)cyclohex-2-en-1-one + NADP+ = 5-methyl-2-(propan-2-yl)cyclohexan-1-one + NADPH + H+
   enzyme: (-)-isopiperitenone reductase (EC 1.3.1.82)
   note: natural substrates
   ids: BRENDA BS442196
191. geranylgeranyl-chlorophyll + 3 NADPH + 3 H+ = phytyl-chlorophyll + 3 NADP+
   enzyme: geranylgeranyl diphosphate reductase (EC 1.3.1.83)
   note: natural substrates
   ids: BRENDA BS398897
192. 8-vinyl protochlorophyllide a + NADPH + H+ = protochlorophyllide a + NADP+
   enzyme: 3,8-divinyl protochlorophyllide a 8-vinyl-reductase (NADPH) (EC 1.3.1.75)
   note: natural substrates
   ids: BRENDA BS442233
193. dihydroorotate + acceptor = orotate + reduced acceptor
   enzyme: dihydroorotate dehydrogenase (NAD+) (EC 1.3.1.14)
   note: natural substrates, generic
   ids: BRENDA BS258769
194. biliverdin + coenzyme F420 + H+ = bilirubin + reduced coenzyme F420
   enzyme: biliverdin reductase (EC 1.3.1.24)
   note: natural substrates, generic
   ids: BRENDA BS438267